Caption: Recognition of pathogen by immune cells initiates a genetic program that promotes use of numerous metabolic pathways for biogenesis (i.e. nucleotide synthesis) and energy production (i.e. glycolysis, TCA cycle). Metabolites involved in glycolysis (teal), TCA cycle (orange), and one-carbon metabolism (light-green) can play critical roles as substrates such as acetyl-CoA and SAM, for histone acetylation and methylation respectively, or cofactors such as 2-oxoglutarate and NAD+, for demethylation of DNA and histone deacetylation respectively. Epigenetic enzymes (blue) catalyze the addition (HAT, HMT or DNMT) and removal (HDAC, JHDM, or TET) of epigenetic marks and can be impacted by multiple metabolic pathways. Metabolites shown to be controlled by pathways relevant in T cells or macrophages (bold) are critical for energy production (i.e. lactate, acetyl-CoA) and proliferation (i.e. serine). Flexibility in metabolic pathway usage is reflected by the small network depicted here; for example, 3-phosphoglcerate can be converted to serine for use in one-carbon metabolism. Clear links between activity of epigenome modifying enzymes and metabolites relevant in T cells and macrophages that will impact the epigenetic landscape of activated cells can be drawn.
Paper: Metabolic and epigenetic coordination of T cell and Macrophage immunity. Anthony T. Phan, et al. Immunity. ;46(5):714-729. PMC5505665, Figure 2
Pathway figure: Metabolic and epigenetic coordination of T cell and Macrophage immunity
